compound 4g [PMID: 22595175]
Type: synthetic organic

Targets:
cathepsin G [CTSG] (inhibitor, inhibition; pIC50 4.8; human; PMID 22595175)
elastase, neutrophil expressed [ELANE] (inhibitor, inhibition; pIC50 5.0; human; PMID 22595175)
proteinase 3 [PRTN3] (inhibitor, inhibition; pIC50 5.8; human; PMID 22595175)